Pathway: protoporphyrin-IX biosynthesis
Organism: Pseudomonas aeruginosa (strain UCBPP-PA14)

Class: Porphyrin-containing compound metabolism

Sub-pathway: 5-aminolevulinate from L-glutamyl-tRNA(Glu)
Step 1 of 2: Glutamyl-tRNA reductase, gene hemA (PA14_61710), UniProt Q02G08, EC 1.2.1.70
  (S)-4-amino-5-oxopentanoate + tRNA(Glu) + NADP(+) = L-glutamyl-tRNA(Glu) + NADPH + H(+) [RHEA:12344]
  Evidence for the pathway: by sequence model
Step 2 of 2: Glutamate-1-semialdehyde 2,1-aminomutase, gene hemL (PA14_12390), UniProt Q02SE5, EC 5.4.3.8
  (S)-4-amino-5-oxopentanoate = 5-aminolevulinate [RHEA:14265]
  Cofactors: pyridoxal 5'-phosphate
  Location: Cytoplasm
  Evidence for the pathway: by sequence model

Sub-pathway: coproporphyrinogen-III from 5-aminolevulinate
Step 2 of 4: Porphobilinogen deaminase, gene hemC (PA14_69450), UniProt Q02EA3, EC 2.5.1.61
  4 porphobilinogen + H2O = hydroxymethylbilane + 4 NH4(+) [RHEA:13185]
  Cofactors: dipyrromethane
  Evidence for the pathway: by sequence model
Step 4 of 4: Uroporphyrinogen decarboxylase, gene hemE (PA14_66550), UniProt Q02EY3, EC 4.1.1.37
  uroporphyrinogen III + 4 H(+) = coproporphyrinogen III + 4 CO2 [RHEA:19865]
  Location: Cytoplasm
  Function: Catalyzes the decarboxylation of four acetate groups of uroporphyrinogen-III to yield coproporphyrinogen-III.
  Evidence for the pathway: by sequence model

Sub-pathway: protoporphyrinogen-IX from coproporphyrinogen-III (O2 route)
Step 1 of 1: Oxygen-dependent coproporphyrinogen-III oxidase, gene hemF (PA14_00280), UniProt Q02V57, EC 1.3.3.3
  coproporphyrinogen III + O2 + 2 H(+) = protoporphyrinogen IX + 2 CO2 + 2 H2O [RHEA:18257]
  Cofactors: a divalent metal cation
  Location: Cytoplasm
  Function: Involved in the heme biosynthesis. Catalyzes the aerobic oxidative decarboxylation of propionate groups of rings A and B of coproporphyrinogen-III to yield the vinyl groups in protoporphyrinogen-IX.
  Evidence for the pathway: by sequence model
